Relations of Homo sapiens dGTP in Recon X, through Pathway Commons
The pairs below are inferred automatically from reactions and complexes. Any citations are for those, not for the pair itself.

dGTP is produced from 2'-deoxyguanosine 5'-monophosphate(2-) [PMID 15652174, 16752921, 17095758]; CDP(3-) [PMID 10462544, 11912132]; UDP(3-) [PMID 10462544, 11912132]; dCDP(3-) [PMID 10462544, 11912132]; dGDP(3-) [PMID 1009117, 7050910, 7154942, 9099850, 10462544, 11812127 and 1 more]; dUMP(2-) [PMID 11812127]; phosphoenolpyruvate [PMID 1009117, 7154942]; thioredoxin dithiol [PMID 6121703, 8074691].
dGTP is used to produce 2'-deoxyguanosine 5'-monophosphate(2-) [PMID 15652174, 16752921, 17095758]; ATP(4-) [PMID 7050910, 9099850]; CDP(3-) [PMID 10462544, 11912132]; UDP(3-) [PMID 10462544, 11912132]; adenosine 5'-monophosphate [PMID 16816105]; dCDP(3-) [PMID 10462544, 11912132]; dGDP(3-) [PMID 7050910, 9099850, 10462544, 11812127, 11912132, 16816105]; dUMP(2-) [PMID 11812127]; thioredoxin dithiol [PMID 6121703, 8074691].
dGTP reacts with 2'-deoxycytosine 5'-monophosphate(2-) [PMID 10462544, 11912132]; 2'-deoxyuridine [PMID 11812127]; ADP [PMID 7050910, 9099850]; adenosine [PMID 16816105]; cytidine 5'-monophosphate(2-) [PMID 10462544, 11912132]; thioredoxin disulfide [PMID 6121703, 8074691]; uridine 5'-monophosphate(2-) [PMID 10462544, 11912132].